Amfr (autocrine motility factor receptor)
Mus musculus, UbiBrowser, known E3 ligase substrates

E3 family: RING

Substrates (1):
- Cd82 (CD82 antigen): Meanwhile, vIRF1 degrades metastasis suppressor CD82 through an ubiquitin-proteasome pathway by recruiting E3 ubiquitin ligase AMFR to CD82, which protects CDCP1 from CD82-mediated, palmitoylation-dependent degradation; PMID 32555380
